EC 3.1.4.39, alkylglycerophosphoethanolamine phosphodiesterase (SABIO-RK enzyme)
Other names: 1-alkyl-sn-glycero-3-phosphoethanolamine ethanolaminehydrolase; lysophospholipase D
Class: Hydrolases > Acting on ester bonds > Phosphoric diester hydrolases

Reactions measured:
- H2O + 1-Alkyl-sn-glycero-3-phosphoethanolamine <-> Ethanolamine + 1-Alkyl-sn-glycero-3-phosphate
- H2O + 4-Nitrophenyl phenyl phosphonate <-> p-Nitrophenol + Phenyl phosphonate
- H2O + 1-Acyl-sn-glycero-3-phosphocholine <-> Choline + 2-Lysophosphatidate
- H2O + p-Nitrophenylthymidine phosphate <-> dTMP + p-Nitrophenol
- H2O + Sphingosyl-phosphocholine <-> Choline + Sphingosine 1-phosphate
- H2O + Bis-4-nitrophenyl phosphate <-> 4-Nitrophenyl phosphate + p-Nitrophenol
- H2O + CPF4 <-> Unknown